Organism: Burkholderia mallei (strain ATCC 23344)

Member: Cobyric acid synthase, gene cobQ (BMA0697), UniProt Q62LF1
  Function: Catalyzes amidations at positions B, D, E, and G on adenosylcobyrinic A,C-diamide. NH(2) groups are provided by glutamine, and one molecule of ATP is hydrogenolyzed for each amidation.
  Evidence for the pathway: by sequence model

Sub-pathway: cob(II)yrinate a,c-diamide from sirohydrochlorin (anaerobic route)
Step 6 of 10: Cobalt-precorrin-5B C(1)-methyltransferase, gene cbiD (BMA1159), UniProt Q62KC5, EC 2.1.1.195
  Co-precorrin-5B + S-adenosyl-L-methionine = Co-precorrin-6A + S-adenosyl-L-homocysteine [RHEA:26285]
  Evidence for the pathway: by sequence model

Pathway: adenosylcobalamin biosynthesis (cofactor biosynthesis) in Burkholderia mallei (strain ATCC 23344).
